Tetrahydrofolate interconversion in Magnetococcus marinus (strain ATCC BAA-1437 / JCM 17883 / MC-1)

Class: One-carbon metabolism

Member: Bifunctional protein FolD, gene folD (Mmc1_3712), UniProt A0LE04, EC 1.5.1.5, 3.5.4.9
  (6R)-5,10-methylene-5,6,7,8-tetrahydrofolate + NADP(+) = (6R)-5,10-methenyltetrahydrofolate + NADPH [RHEA:22812]
  (6R)-5,10-methenyltetrahydrofolate + H2O = (6R)-10-formyltetrahydrofolate + H(+) [RHEA:23700]
  Function: Catalyzes the oxidation of 5,10-methylenetetrahydrofolate to 5,10-methenyltetrahydrofolate and then the hydrolysis of 5,10-methenyltetrahydrofolate to 10-formyltetrahydrofolate.
  Evidence for the pathway: by sequence model
Member: Serine hydroxymethyltransferase, gene glyA (Mmc1_0169), UniProt A0L403, EC 2.1.2.1
  (6R)-5,10-methylene-5,6,7,8-tetrahydrofolate + glycine + H2O = (6S)-5,6,7,8-tetrahydrofolate + L-serine [RHEA:15481]
  Cofactors: pyridoxal 5'-phosphate
  Location: Cytoplasm
  Evidence for the pathway: by sequence model
